9,10,18-Trihydroxystearate (cpd20874) in ModelSEED biochemistry

formula C18H35O5, charge -1, mass 332.0; SMILES O=C([O-])CCCCCCCC(O)C(O)CCCCCCCCO; InChIKey OISFHODBOQNZAG-UHFFFAOYSA-M

KEGG C19621; MetaCyc 91018-TRIHYDROXYSTEARATE

Formed in:
- NADPH + O2 + H+ + 9,10-Dihydroxystearate => H2O + NADP + 9,10,18-Trihydroxystearate (rxn16299, EC 1.14.-.-)
- NADPH + O2 + H+ + 9,10-Dihydroxystearic acid => H2O + NADP + 9,10,18-Trihydroxystearate (rxn16300, EC 1.14.-.-, 1.14.13.-)
- NADPH + O2 + H+ + (9S,10S)-9,10-Dihydroxyoctadecanoate => H2O + NADP + 9,10,18-Trihydroxystearate (rxn16301, EC 1.14.-.-)
- H2O + 9,10-Epoxy-18-hydroxystearate <=> 9,10,18-Trihydroxystearate (rxn16304, EC 3.3.2.-)
- O2 + 9,10-Dihydroxystearic acid + Reduced flavin <=> H2O + H+ + Flavin + 9,10,18-Trihydroxystearate (rxn46531)